Organism: Homo sapiens
Source: CORUM
Cell line: 293T-REx cells
Purification: cosedimentation through density gradient; tandem affinity purification
Reference: PMID 22325352

Subunits (10):
- RNF2 (ring finger protein 2): E3 ubiquitin-protein ligase RING2
- PCGF5 (polycomb group ring finger 5): Polycomb group RING finger protein 5
- CSNK2A2 (casein kinase 2 alpha 2): Casein kinase II subunit alpha'
- CSNK2B (casein kinase 2 beta): Casein kinase II subunit beta
- AUTS2 (activator of transcription and developmental regulator AUTS2): Autism susceptibility gene 2 protein
- FBRS (fibrosin): Probable fibrosin-1
- CSNK2A1 (casein kinase 2 alpha 1): Casein kinase II subunit alpha
- RYBP (RING1 and YY1 binding protein): RING1 and YY1-binding protein
- FBRSL1 (fibrosin like 1): Fibrosin-1-like protein
- RING1 (ring finger protein 1): E3 ubiquitin-protein ligase RING1

Complex: PRC1.5a complex
PCGF5 target genes were related with phenotypes like decreased startle reflex and abnormal muscle relaxation.
Functions: regulation of DNA-templated transcription; PRC1 complex
